Pathway figure: microRNA-31 modulates skeletal patterning
Paper: microRNA-31 modulates skeletal patterning in the sea urchin embryo. Nadezda A. Stepicheva, et al. Development. 2015 Nov 1;142(21):3769-3780. PMC4647217, F10
Possible Homo sapiens genes, matched automatically to the figure's text: PAX5, PAX8, PAX2

Caption: Model of miR-31 regulation in PMC patterning and function. miR-31 directly suppresses several key components within the PMC GRN: Pmar1, Alx1, Snail and VegfR7. Eve activates transcription of Wnt5 in the endoderm; Wnt5 then acts as a short-range signaling molecule to Fzd expressed in the ectoderm. Activation of the non-canonical Wnt pathway in the ectoderm turns on an unidentified activator (X) that transcriptionally activates Pax2/5/8, leading to Vegf3 transcription. The model predicts that miR-31 also regulates ectodermally derived PMC patterning signals, potentially through its regulation of activators, components and/or genes downstream of the non-canonical Wnt pathway. miR-31 coordinately regulates genes within the PMCs and in the ectoderm to ensure proper PMC patterning and function.
